ERG1 (SGD:S000003407)
GO-CAM causal activity model. Organism: Saccharomyces cerevisiae S288C.

Annotated activities:
- ERG1 acts in ergosterol biosynthetic process [mutant phenotype: PMID 200835]
- ERG1 has squalene monooxygenase activity [direct assay: PMID 9450962]
Other statements:
- ERG1 (located in endoplasmic reticulum) [high throughput direct assay: PMID 26928762]
- ERG1 (located in lipid droplet) [direct assay: PMID 9450962]